FRAT (frequently rearranged in advanced T-cell lymphomas)
Signalling relations curated in SPIKE. Organism: Homo sapiens.
inhibit GSK-3-mediated phosphorylation of beta-catenin

- Family with members: FRAT1, FRAT2
- Downstream: FRAT inhibits (-) GSK3B by physical interaction [Bax 2001, PMID 11738041]